Pathway: chorismate biosynthesis
Organism: Microcystis aeruginosa (strain NIES-843 / IAM M-2473)

Class: Metabolic intermediate biosynthesis

Sub-pathway: chorismate from D-erythrose 4-phosphate and phosphoenolpyruvate
Step 2 of 7: 3-dehydroquinate synthase, gene aroB (MAE_26120), UniProt B0JID6, EC 4.2.3.4
  7-phospho-2-dehydro-3-deoxy-D-arabino-heptonate = 3-dehydroquinate + phosphate [RHEA:21968]
  Cofactors: Co(2+), Zn(2+), NAD(+)
  Location: Cytoplasm
  Function: Catalyzes the conversion of 3-deoxy-D-arabino-heptulosonate 7-phosphate (DAHP) to dehydroquinate (DHQ).
  Evidence for the pathway: by sequence model
Step 4 of 7: Shikimate dehydrogenase (NADP(+)), gene aroE (MAE_37780), UniProt B0JPM6, EC 1.1.1.25
  shikimate + NADP(+) = 3-dehydroshikimate + NADPH + H(+) [RHEA:17737]
  Evidence for the pathway: by sequence model
Step 5 of 7: Shikimate kinase, gene aroK (MAE_21510), UniProt B0JFW8, EC 2.7.1.71
  shikimate + ATP = 3-phosphoshikimate + ADP + H(+) [RHEA:13121]
  Cofactors: Mg(2+)
  Location: Cytoplasm
  Evidence for the pathway: by sequence model
Step 7 of 7: Chorismate synthase, gene aroC (MAE_19100), UniProt B0JWQ2, EC 4.2.3.5
  5-O-(1-carboxyvinyl)-3-phosphoshikimate = chorismate + phosphate [RHEA:21020]
  Cofactors: FMNH2
  Function: Catalyzes the anti-1,4-elimination of the C-3 phosphate and the C-6 proR hydrogen from 5-enolpyruvylshikimate-3-phosphate (EPSP) to yield chorismate, which is the branch point compound that serves as the starting substrate for the three terminal pathways of aromatic amino acid biosynthesis. This reaction introduces a second double bond into the aromatic ring system.
  Evidence for the pathway: by sequence model
